Essential pathways in pentose phosphate metabolism
Historical contingency and the gradual evolution of metabolic properties in central carbon and genome-scale metabolisms. Aditya Barve, et al. BMC Syst Biol. 2014;8:48-48. PMC4022055, F4

Essential pathways in pentose phosphate metabolism. The figure shows the two essential pathways (orange and green) in pentose phosphate metabolism that are necessary for the synthesis of biomass precursors e4p and r5p (in square boxes). Reactions in black are essential regardless of the metabolism in which they occur. Reactions catalyzed by G6PDH, PGL and GND form an essential pathway (orange), while reactions catalyzed by TALA and TKT1 (green) form another essential pathway. If the reactions in orange are absent, the reactions in green become essential and vice versa. This is because removal of TALA and TKT1 requires the synthesis of r5p through the reactions catalyzed by G6PDH, PGL and GND, while removal of these reactions forces the synthesis of r5p through TAL and TKT1. Note that metabolites g6p, f6p and g3p also participate in glycolysis and therefore can be produced there and supplied to the pentose phosphate pathway. Enzymes catalyzing each of the reactions are shown in uppercase italic typeface. Abbreviations - g6p, D-glucose-6-phosphate; r5p, D-ribose-5-phosphate; e4p, D-erythrose-4-phosphate; f6p, D-fructose-6-phosphate; fdp, fructose-diphosphate; g3p, glyceraldehyde-3-phosphate; G6PDH, glucose-6-phosphate dehydrogenase; PGL, 6-phosphogluconolactonase; GND, 6-phosphogluconate dehydrogenase; RPI, ribose-5-phosphate isomerase; RPE, ribose-5-phosphate 3-epimerase; TKT1, transketolase 1; TALA, transaldolase; TKT2, transketolase 2.
